Members of one enzyme class:

- dihydromethanophenazine:CoB--CoM heterodisulfide reductase. methanophenazine + coenzyme B + coenzyme M = dihydromethanophenazine + coenzyme M-coenzyme B heterodisulfide
- sulfiredoxin. S-hydroxy-S-oxy-L-cysteinyl-[peroxiredoxin] + [protein]-dithiol + ATP = S-hydroxy-L-cysteinyl-[peroxiredoxin] + [protein]-disulfide + ADP + phosphate
- sulfite reductase (coenzyme F420). 3 oxidized coenzyme F420-(gamma-L-Glu)(n) + hydrogen sulfide + 3 H2O + 2 H(+) = 3 reduced coenzyme F420-(gamma-L-Glu)(n) + sulfite
- coenzyme F420:CoB-CoM heterodisulfide,ferredoxin reductase. coenzyme B + 2 oxidized coenzyme F420-(gamma-L-Glu)(n) + coenzyme M + 2 reduced [2Fe-2S]-[ferredoxin] + 4 H(+) = coenzyme M-coenzyme B heterodisulfide + 2 reduced coenzyme F420-(gamma-L-Glu)(n) + 2 oxidized [2Fe-2S]-[ferredoxin]
- H2:CoB-CoM heterodisulfide,ferredoxin reductase. coenzyme B + coenzyme M + 2 reduced [2Fe-2S]-[ferredoxin] + 2 H(+) = coenzyme M-coenzyme B heterodisulfide + 2 H2 + 2 oxidized [2Fe-2S]-[ferredoxin]
- formate:CoB-CoM heterodisulfide,ferredoxin reductase. coenzyme B + coenzyme M + 2 reduced [2Fe-2S]-[ferredoxin] + 2 CO2 = coenzyme M-coenzyme B heterodisulfide + 2 formate + 2 oxidized [2Fe-2S]-[ferredoxin]
- cysteine-type anaerobic sulfatase-maturating enzyme. L-cysteinyl-[sulfatase] + S-adenosyl-L-methionine + H2O = 3-oxo-L-alanyl-[sulfatase] + hydrogen sulfide + 5'-deoxyadenosine + L-methionine + 2 H(+)
- thioredoxin-disulfide reductase (factor 420-dependent). oxidized coenzyme F420-(gamma-L-Glu)(n) + [thioredoxin]-dithiol + H(+) = reduced coenzyme F420-(gamma-L-Glu)(n) + [thioredoxin]-disulfide

These make up enzyme class EC 1.8.98.-: Oxidoreductases > Acting on a sulfur group of donors > With other, known, acceptors.
